Reaction: NADH + 2,6-Dimethyl-1,4-benzoquinone + H(+) = 2,6-Dimethyl-1,4-benzenediol + NAD(+)
Mass and charge balanced.
Compounds:
- NADH (MNXM10; chebi:57945), C21H27N7O14P2, charge -2, SMILES NC(=O)C1=CN([C@@H]2O[C@H](COP(=O)([O-])OP(=O)([O-])OC[C@H]3O[C@@H](N4C=NC5=C4N=CN=C5N)[C@H](O)[C@@H]3O)[C@@H](O)[C@H]2O)C=CC1
- 2,6-Dimethyl-1,4-benzoquinone (MNXM165651; sabiorkM:25654), C8H8O2, charge 0, SMILES CC1=CC(=O)C=C(C)C1=O
- H(+) (MNXM1; mnx:PROTON), H, charge 1, SMILES [H+]
- 2,6-Dimethyl-1,4-benzenediol (MNXM116496; chebi:179263), C8H10O2, charge 0, SMILES CC1=CC(O)=CC(C)=C1O
- NAD(+) (MNXM8; chebi:57540), C21H26N7O14P2, charge -1, SMILES NC(=O)C1=CC=C[N+]([C@@H]2O[C@H](COP(=O)([O-])OP(=O)([O-])OC[C@H]3O[C@@H](N4C=NC5=C4N=CN=C5N)[C@H](O)[C@@H]3O)[C@@H](O)[C@H]2O)=C1

The same reaction in each source database:
- SABIO-RK: NADH + H+ + 2,6-Dimethyl-1,4-benzoquinone = NAD+ + 2,6-Dimethylhydroquinone

Names: NAD(P)H dehydrogenase (quinone)
EC numbers: 1.6.5.2 (NAD(P)H dehydrogenase (quinone))
Source identifiers: SABIO-RK 15386
MetaNetX MNXR194838
